# potassium voltage-gated channel Shaker-related subfamily A, beta member 1
KEGG ortholog K04882
Symbol: KCNAB1

[Functional classification]
KEGG Orthology (KO) > Brite Hierarchies > Protein families: signaling and cellular processes > Ion channels
Ion channels > Voltage-gated cation channels > Potassium channel, voltage-gated (Kv)

[Genes in model organisms]
Homo sapiens (human): KCNAB1
Mus musculus (house mouse): Kcnab1
Rattus norvegicus (rat): Kcnab1
Danio rerio (zebrafish): kcnab1a, kcnab1b

[Cross-references]
GO: 0005249
TC: 8.A.5.1.1 8.A.5.1.3

[References]
Leicher T et al. Structural and functional characterization of human potassium channel subunit beta 1 (KCNA1B). Neuropharmacology 35:787-95 (1996) PMID:8938711
England SK et al. Characterization of a voltage-gated K+ channel beta subunit expressed in human heart. Proc Natl Acad Sci U S A 92:6309-13 (1995) PMID:7603988
